HSP104 (SGD:S000003949)
GO-CAM causal activity model. Organism: Saccharomyces cerevisiae S288C.

Annotated activities:
- HSP104 has ADP binding [mutant phenotype: PMID 11867765]
- HSP104 has ATP binding [mutant phenotype: PMID 11867765]
- HSP104 has ATP hydrolysis activity [direct assay, mutant phenotype: PMID 16135516, PMID 9674429]
- HSP104 has ATP-dependent protein disaggregase activity [direct assay: PMID 31027887]
- HSP104 acts in cytoplasmic stress granule disassembly (part of cellular response to heat) [direct assay: PMID 24291094]
- HSP104 acts in trehalose metabolic process [mutant phenotype: PMID 9797333]
- HSP104 acts in cellular heat acclimation [mutant phenotype: PMID 2188365]
- HSP104 acts in protein unfolding [mutant phenotype: PMID 7984243]
- HSP104 acts in protein folding [direct assay: PMID 9674429]
- HSP104 acts in protein folding in endoplasmic reticulum [mutant phenotype: PMID 10931304]
- HSP104 has protein-folding chaperone binding [direct assay: PMID 9674429]
- HSP104 has protein-transporting ATPase activity [direct assay: PMID 31027887]
Other statements:
- HSP104 (located in cytoplasm) [direct assay: PMID 10467108]
- HSP104 (located in cytoplasm) [high throughput direct assay: PMID 22842922]
- HSP104 (located in nuclear periphery) [direct assay: PMID 25817432]
- HSP104 (located in nucleus) [direct assay: PMID 10467108]
- HSP104 (part of TRC complex) [direct assay: PMID 20850366]